Nfam1 (MGI:MGI:1921289)
Organism: Mus musculus
Type: Gene Ontology causal activity model

Annotated activities:
- Nfam1 acts causally upstream of or within B cell receptor signaling pathway [PMID 15143214]
- Nfam1 acts causally upstream of or within regulation of B cell differentiation [PMID 15143214]
Other statements:
- Nfam1 (located in cell surface) [PMID 15143214]
- Nfam1 (located in membrane raft) [PMID 15143214]